Organism: Chlamydia muridarum (strain MoPn / Nigg)

Sub-pathway: L-homoserine from L-aspartate
Step 1 of 3: Aspartokinase, gene lysC (TC_0641), UniProt Q9PK32, EC 2.7.2.4
  L-aspartate + ATP = 4-phospho-L-aspartate + ADP [RHEA:23776]

Pathway: L-methionine biosynthesis via de novo pathway (amino-acid biosynthesis) in Chlamydia muridarum (strain MoPn / Nigg).
